Increase, cell proliferation (hepatocytes)
Key event 716, AOP-Wiki

Level of organisation: Cellular
Cell type: hepatocyte
Organ: liver
Component: process cell proliferation (GO:0008283), object mitogenic signaling cell (CL:0000422), action increased
Component: process hepatocyte proliferation (GO:0072574), object hepatocyte (CL:0000182), action increased
Upstream events: Increase, Phenotypic enzyme activity; Activation, PPARα; Altered gene expression specific to CAR activation, Hepatocytes; Agonism, Androgen receptor
Downstream events: Increase, Clonal Expansion of Altered Hepatic Foci; Increase, hepatocellular adenomas and carcinomas; Increase, Preneoplastic foci (hepatocytes)
Taxa (evidence): rat, mouse, human, Hamster, dog
Life stages: All life stages (high)
Sex: Unspecific (high)

Part of:
- PPARα activation leading to hepatocellular adenomas and carcinomas in rodents (AOP 37, as key event)
- Constitutive androstane receptor activation leading to hepatocellular adenomas and carcinomas in the mouse and the rat (AOP 107, as key event)
- Androgen receptor activation leading to hepatocellular adenomas and carcinomas (in mouse and rat) (AOP 117, as key event)

How it works:
Key Event Description:
Cell proliferation in the livers of rats and mice occurs through exposure to a mitogen and is characterized by liver enlargement without evidence of necrosis. In contrast, regenerative/compensatory proliferation occurs following loss of liver parenchymal cells from necrosis or hepatectomy.
In mammals, the nature of the hepatocyte proliferative response is shaped by the identity of the mitogen, the time course and dose of administration, and the species and strain of the test animal (Columbano and Shinozuka, 1996).

How it is measured or detected:
Mitogenic proliferation in vitro and in vivo is measured by the incorporation of labeled nucleosides or nucleoside analogs into newly synthesized DNA (Peffer et al., 2018b), the detection of endogenous markers of proliferation such as antigen Ki-67 or proliferating cell nuclear antigen (PCNA) (Kee et al., 2002; Muskhelishvili et al., 2003; Wood et al., 2015), and other immunohistochemical techniques to detect proliferating cells. For each of these methods, a labeling index (fraction of labeled cell population/total number of cells in population) is calculated, and this index can be statistically compared between different groups (Wood et al., 2015).
Nucleoside and nucleoside analog labeling. Actively proliferating cells undergo DNA synthesis in a highly regulated process during the S (synthesis) phase of the cell cycle. Once the DNA of a cell is replicated during S phase, the cell undergoes mitosis. This results in two cells, each of which has a complete copy of the genome. The DNA replication that occurs in S phase may be detected by the incorporation radiolabeled (e.g., 3H-thymidine) into the newly synthesized DNA, which can be detected from isolated livers using standard autoradiographic techniques. Nucleoside analogs may also be incorporated into the newly-synthesized DNA, including 5-bromo-2-deoxyuridine (BrdU) or 5-ethyl-2’-deoxy uridine (EdU), which may be detected using standard immunohistochemical and biolabeling techniques, respectively (Cavanagh et al., 2011). Drawbacks of the use of nucleoside analogs include concerns regarding the proper administration (dose, route of administration and length of exposure) to animals that allow for adequate labeling without inducing considerable toxicity (Cavanagh et al., 2011; Cohen, 2010). In addition, nucleoside/nucleoside analog incorporation techniques are not specific for the detection of proliferation but may also identify cells that are undergoing DNA synthesis during apoptosis or DNA repair.
Endogenous markers of proliferation. Ki-67 and PCNA are endogenous proteins expressed by mammalian cells that are in active phases of the cell cycle (G1, S, G2, M) and are not expressed in quiescent (G0) cells (Dietrich, 1993; Eldrige et al., 1993; Scholzen and Gerdes, 2000). They are detected in hepatocytes using standard immunohistochemical techniques. The advantage of using endogenous markers is that they do not require administration of exogenous markers for labeling, and they can be used for both prospective and retrospective cell proliferation analysis. A direct comparison of BrdU, Ki67 and PCNA labeling in various proliferating tissues of male Sprague-Dawley rats (Muskhelishvili et al., 2003) has indicated that Ki67 and BrdU immunohistochemistry methods gave similar labelling index results, whereas PCNA immunohistochemistry was not concordant with these methods and gave highly variable results. These authors suggested that PCNA is less accurate as a measure of cell proliferation because it has a long half-life and can be retained in cells that are not dividing, and is more involved in DNA repair mechanisms than Ki67. As a result, Ki67 has emerged as a more preferred endogenous marker for assessing cell proliferation in hepatocytes in recent years compared to PCNA.

Taxonomic applicability:
Epidermal growth factor (EGF) is one of several extracellular ligands of the epidermal growth factor receptor (EGFR). The EGFR signaling pathway is conserved in most animals, in which it controls processes such as cell proliferation, differentiation, adhesion, and migration (Barberan and Cebria, 2018).
EGFR is a transmembrane protein that is classified as a tyrosine kinase receptor. EGFR has several structural domains: 1) an N-terminal extracellular domain that binds ligands such as EGF, 2) a transmembrane domain, 3) an intracellular domain containing tyrosine kinase activity, and 4) a C-terminal region that contains tyrosine residues that are the sites of autophosphorylation. Ligand binding results in a cascade of events that include EGFR homo-or heterodimerization, activation of the tyrosine kinase domain, tyrosine autophosphorylation, and ultimately the activation of downstream signaling cascades that control various processes in the liver such as proliferation, survival, differentiation, response to injury, and repair (Berasain and Avila, 2014; Komposch and Sibilia, 2015).
EGF has been used as an agent to stimulate proliferation of rat, mouse, and human hepatic cells in culture (Bowen et al., 2014; Haines et al., 2018c; Hodges et al., 2000; Parzefall et al., 1991).
Other mitogenic agents produce a cell proliferation response in rats and mice, but not other mammalian species such as humans, hamsters or dogs. These agents include phenobarbital (a model CAR activator) (Haines et al., 2018c; Hirose et al., 2009; Parzefall et al., 1991), WY-14,643 (pirinixic acid) (a model PPARalpha activator) (Corton et al., 2018) and TCDD (a model AhR activator) (Becker et al., 2015; Budinsky et al., 2014).

References:
Barberan, S. and Cebria, F. (2018), The role of the EGFR signaling pathway in stem cell differentiation during planarian regeneration and homeostasis. Semin Cell Dev Biol, 10.1016/j.semcdb.2018.05.011.
Becker, R. A., Patlewicz, G., Simon, T. W., Rowlands, J. C. and Budinsky, R. A. (2015), The adverse outcome pathway for rodent liver tumor promotion by sustained activation of the aryl hydrocarbon receptor. Regul Toxicol Pharmacol 73, 172-90, 10.1016/j.yrtph.2015.06.015.
Berasain, C. and Avila, M. A. (2014), The EGFR signalling system in the liver: from hepatoprotection to hepatocarcinogenesis. J Gastroenterol 49, 9-23, 10.1007/s00535-013-0907-x.
Bowen, W. C., Michalopoulos, A. W., Orr, A., Ding, M. Q., Stolz, D. B. and Michalopoulos, G. K. (2014), Development of a chemically defined medium and discovery of new mitogenic growth factors for mouse hepatocytes: mitogenic effects of FGF1/2 and PDGF. PLoS One 9, e95487, 10.1371/journal.pone.0095487.
Budinsky, R. A., Schrenk, D., Simon, T., Van den Berg, M., Reichard, J. F., Silkworth, J. B., Aylward, L. L., Brix, A., Gasiewicz, T., Kaminski, N., Perdew, G., Starr, T. B., Walker, N. J. and Rowlands, J. C. (2014), Mode of action and dose-response framework analysis for receptor-mediated toxicity: The aryl hydrocarbon receptor as a case study. Crit Rev Toxicol 44, 83-119, 10.3109/10408444.2013.835787.
Cavanagh, B. L., Walker, T., Norazit, A. and Meedeniya, A. C. (2011), Thymidine analogues for tracking DNA synthesis. Molecules 16, 7980-93, 10.3390/molecules16097980.
Cohen, S. M. (2010), Evaluation of possible carcinogenic risk to humans based on liver tumors in rodent assays: the two-year bioassay is no longer necessary. Toxicol Pathol 38, 487-501, 10.1177/0192623310363813.
Columbano, A. and Shinozuka, H. (1996), Liver regeneration versus direct hyperplasia. FASEB J 10, 1118-28.
Corton, J. C., Peters, J. M. and Klaunig, J. E. (2018), The PPARalpha-dependent rodent liver tumor response is not relevant to humans: addressing misconceptions. Arch Toxicol 92, 83-119, 10.1007/s00204-017-2094-7.
Dietrich, D. R. (1993), Toxicological and pathological applications of proliferating cell nuclear antigen (PCNA), a novel endogenous marker for cell proliferation. Crit Rev Toxicol 23, 77-109, 10.3109/10408449309104075.
Eldrige, S. R., Butterworth, B. E. and Goldsworthy, T. L. (1993), Proliferating cell nuclear antigen: a marker for hepatocellular proliferation in rodents. Environ Health Perspect 101 Suppl 5, 211-8, 10.1289/ehp.93101s5211.
Haines, C., Elcombe, B. M., Chatham, L. R., Vardy, A., Higgins, L. G., Elcombe, C. R. and Lake, B. G. (2018c), Comparison of the effects of sodium phenobarbital in wild type and humanized constitutive androstane receptor (CAR)/pregnane X receptor (PXR) mice and in cultured mouse, rat and human hepatocytes. Toxicology 396-397, 23-32, 10.1016/j.tox.2018.02.001.
Hirose, Y., Nagahori, H., Yamada, T., Deguchi, Y., Tomigahara, Y., Nishioka, K., Uwagawa, S., Kawamura, S., Isobe, N., Lake, B. G. and Okuno, Y. (2009), Comparison of the effects of the synthetic pyrethroid Metofluthrin and phenobarbital on CYP2B form induction and replicative DNA synthesis in cultured rat and human hepatocytes. Toxicology 258, 64-9.
Hodges, N. J., Orton, T. C., Strain, A. J. and Chipman, J. K. (2000), Potentiation of epidermal growth factor-induced DNA synthesis in rat hepatocytes by phenobarbitone: possible involvement of oxidative stress and kinase activation. Carcinogenesis 21, 2041-7.
Jones, H. B., Orton, T. C. and Lake, B. G. (2009), Effect of chronic phenobarbitone administration on liver tumour formation in the C57BL/10J mouse. Food Chem Toxicol 47, 1333-40, 10.1016/j.fct.2009.03.014.
Kee, N., Sivalingam, S., Boonstra, R. and Wojtowicz, J. M. (2002), The utility of Ki-67 and BrdU as proliferative markers of adult neurogenesis. J Neurosci Methods 115, 97-105.
Kolaja, K. L., Stevenson, D. E., Johnson, J. T., Walborg, E. F., Jr. and Klaunig, J. E. (1996a), Subchronic effects of dieldrin and phenobarbital on hepatic DNA synthesis in mice and rats. Fundam Appl Toxicol 29, 219-28.
Komposch, K. and Sibilia, M. (2015), EGFR Signaling in Liver Diseases. Int J Mol Sci 17, 10.3390/ijms17010030.
Muskhelishvili, L., Latendresse, J. R., Kodell, R. L. and Henderson, E. B. (2003), Evaluation of cell proliferation in rat tissues with BrdU, PCNA, Ki-67(MIB-5) immunohistochemistry and in situ hybridization for histone mRNA. J Histochem Cytochem 51, 1681-8.
Parzefall, W., Erber, E., Sedivy, R. and Schulte-Hermann, R. (1991), Testing for induction of DNA synthesis in human hepatocyte primary cultures by rat liver tumor promoters. Cancer Res 51, 1143-7.
Peffer, R. C., LeBaron, M. J., Battalora, M., Bomann, W. H., Werner, C., Aggarwal, M., Rowe, R. R. and Tinwell, H. (2018b), Minimum datasets to establish a CAR-mediated mode of action for rodent liver tumors. Regul Toxicol Pharmacol 96, 106-120, 10.1016/j.yrtph.2018.04.001.
Scholzen, T. and Gerdes, J. (2000), The Ki-67 protein: from the known and the unknown. J Cell Physiol 182, 311-22, 10.1002/(sici)1097-4652(200003)182:3<311::aid-jcp1>3.0.co;2-9.
Wood, C. E., Hukkanen, R. R., Sura, R., Jacobson-Kram, D., Nolte, T., Odin, M. and Cohen, S. M. (2015), Scientific and Regulatory Policy Committee (SRPC) Review: Interpretation and Use of Cell Proliferation Data in Cancer Risk Assessment. Toxicol Pathol 43, 760-75, 10.1177/0192623315576005.
Yamada, T., Okuda, Y., Kushida, M., Sumida, K., Takeuchi, H., Nagahori, H., Fukuda, T., Lake, B. G., Cohen, S. M. and Kawamura, S. (2014), Human hepatocytes support the hypertrophic but not the hyperplastic response to the murine nongenotoxic hepatocarcinogen sodium phenobarbital in an in vivo study using a chimeric mouse with humanized liver. Toxicol Sci 142, 137-57, 10.1093/toxsci/kfu173.